Adenosylcobalamin biosynthesis in Aliivibrio fischeri (strain ATCC 700601 / ES114) (Vibrio fischeri)

Class: Cofactor biosynthesis

Member: Cobyric acid synthase, gene cobQ (VF_A0289), UniProt Q5E0T7
  Function: Catalyzes amidations at positions B, D, E, and G on adenosylcobyrinic A,C-diamide. NH(2) groups are provided by glutamine, and one molecule of ATP is hydrogenolyzed for each amidation.
  Evidence for the pathway: by sequence model
